Pathway figure: Interaction between Rap2‐Hippo‐Yap1 pathway and TGF‐B signaling
Paper: Mechanotransduction pathways in the regulation of cartilage chondrocyte homoeostasis. Zhenxing Zhao, et al. J Cell Mol Med. 2020 May;24(10):5408-5419. PMC7214151, F3
Text mining of the figure suggests these Homo sapiens genes: TGFBR2, SMAD2, SMAD3, DDR2, LATS1, LATS2, SMAD4, HTRA1, CTNNB1
Text mining of the figure suggests these Mus musculus genes: Tgfbr2, Smad2, Smad3, Ddr2, Lats1, Lats2, Smad4, Htra1, Ctnnb1

Caption: The interaction between Rap2‐Hippo‐Yap1 pathway and TGF‐β signaling
